MNXR134727: reaction in the MetaNetX namespace

Reaction: tetracenomycin F1 + H(+) = CO2 + Decarboxytetracenomycin F1
Mass and charge balanced.
Compounds:
- tetracenomycin F1 (MNXM1371568; chebi:74931), C20H13O7, charge -1, SMILES CC1=C2C(=CC(O)=C1C(=O)[O-])C=C1CC3=C(C(=O)C1=C2O)C(O)=CC(O)=C3
- H(+) (MNXM1; mnx:PROTON), H, charge 1, SMILES [H+]
- CO2 (MNXM13; chebi:16526), CO2, charge 0, SMILES O=C=O
- Decarboxytetracenomycin F1 (MNXM8521; chebi:31458), C19H14O5, charge 0, SMILES CC1=CC(O)=CC2=CC3=C(C(=O)C4=C(C=C(O)C=C4O)C3)C(O)=C12

The same reaction in each source database:
- ModelSEED rxn04539: H+ + Tetracenomycin F1 = CO2 + Decarboxytetracenomycin F1
